Candidate Drosophila melanogaster genes, from OCR of the figure and alias matching: tj, alpha-Cat, rho, Cdc42, Rap1

Caption: A) Diagram indicating the locations of the vertebrate tight junction (TJ) or its equivalent in Drosophila and other invertebrates (septate junction - SJ) relative the adherens junction (AJ). Key homophylic adhesion factors are also depicted (Claudins for the TJ and Cadherins for the AJ) as well as transport of cadherins and Notch ligands such as Delta to the AJ via the late recycling endosome (LRE). B) A more detailed diagram of the primary components of the AJ and TJ in VEC, which are not always restricted to distinct domains as in epithelial cells e.g., as depicted in panel A) but are intermingled in some VEC (reviewed in []). The TJ contains three adhesion molecules, Claudins (e.g., Claudin-5 in VEC), Occludin, and JAMs, which are linked via Claudins to the scaffolding protein ZO-1 and circumferential Actin cables. The AJ includes cadherins (e.g., the type-II VE-Cad in vascular endothelial cells) which bind linking proteins of the Armadillo family (β-catenin, Plakoglobin, p120) and α-catenin, as well as supportive adhesion factors (e.g., Nectin in vertebrate cells and Echinoid in Drosophila cells) and signaling components such as Delta-like4 (Dll4) and Notch1/Notch 4, the VEGF-Receptor2 (not shown in this figure, but see ). α-catenin (α-cat) can either bind to VE-CAD via an interaction with β-catenin (β-cat) or can form dimers that bind to and stabilize actin cables, but it cannot bind to both actin and cadherins at the same time. β-catenin that is not bound to cadherins can migrate to the nucleus where is acts as a transcriptional mediator of the WNT pathway. High levels of clustered cadherin expression at the AJ sequester nearly all available β-catenin, thus prevent it from participating in transcriptional regulation. Decreased barrier function, however, can result in a release of β-catenin that is then can translocate to the nucleus. Also shown is the adaptor protein Afadin 6 (Af6), known as Canoe (Cno) in Drosophila, which links Nectin or Echinoid molecules respectively to ZO1 and the actin cytoskeleton. In addition to circumferential actin cables that stabilize apical junctions, actin is also organized in perpendicular stress fibers (actin stress fibers) that may participate in membrane trafficking of cargo to the cell surface (see ).
Paper: New insights into the biological effects of anthrax toxins: linking cellular to organismal responses. Annabel Guichard, et al. Microbes Infect. ;14(2):97-118. PMC3743078, Figure 4
Pathway figure: New insights into the biological effects of anthrax toxins: linking cellular to organismal responses
